Organism: Homo sapiens
Source: Lambert2018, tfcat annot

Members (2):
1. KAT2B, SMARCA4

Category: TF Binding: TF co-factor binding;TF Gene Candidate;TF PPI;Transcription Regulatory Activity: heterochromatin interaction/binding